MNXR170067: reaction in the MetaNetX namespace

Reaction: 1-hexadecanoyl-2-(5Z,8Z,11Z,14Z,17Z-eicosapentaenoyl)-sn-glycero-3-phosphocholine (MNXM1107631) + cholesterol (MNXM726122) = 1-hexadecanoyl-sn-glycero-3-phosphocholine (MNXM1107742) + (5Z,8Z,11Z,14Z,17Z-eicosapentaenoyl)-cholesterol (MNXM45917)
Mass and charge balanced.
Compounds:
- 1-hexadecanoyl-2-(5Z,8Z,11Z,14Z,17Z-eicosapentaenoyl)-sn-glycero-3-phosphocholine (MNXM1107631; chebi:86137), C44H78NO8P, charge 0, SMILES CC/C=C\C/C=C\C/C=C\C/C=C\C/C=C\CCCC(=O)O[C@H](COC(=O)CCCCCCCCCCCCCCC)COP(=O)([O-])OCC[N+](C)(C)C
- cholesterol (MNXM726122; chebi:16113), C27H46O, charge 0, SMILES CC(C)CCC[C@@H](C)[C@H]1CC[C@H]2[C@@H]3CC=C4C[C@@H](O)CC[C@]4(C)[C@H]3CC[C@]12C
- 1-hexadecanoyl-sn-glycero-3-phosphocholine (MNXM1107742; chebi:72998), C24H50NO7P, charge 0, SMILES CCCCCCCCCCCCCCCC(=O)OC[C@@H](O)COP(=O)([O-])OCC[N+](C)(C)C
- (5Z,8Z,11Z,14Z,17Z-eicosapentaenoyl)-cholesterol (MNXM45917; chebi:84969), C47H74O2, charge 0, SMILES CC/C=C\C/C=C\C/C=C\C/C=C\C/C=C\CCCC(=O)O[C@H]1CC[C@@]2(C)C(=CC[C@H]3[C@@H]4CC[C@H]([C@H](C)CCCC(C)C)[C@@]4(C)CC[C@@H]32)C1

The same reaction in each source database:
- Rhea 53468: 1-hexadecanoyl-2-(5Z,8Z,11Z,14Z,17Z-eicosapentaenoyl)-sn-glycero-3-phosphocholine + cholesterol = (5Z,8Z,11Z,14Z,17Z-eicosapentaenoyl)-cholesterol + 1-hexadecanoyl-sn-glycero-3-phosphocholine
